Changes in caveolae – G A q interactions with stimulation
The Effect of Membrane Domains on the G protein – Phospholipase Cβ Signaling Pathway. Urszula Golebiewska, et al. Crit Rev Biochem Mol Biol. ;45(2):97-105. PMC2857923, F6

Changes in caveolae – G α q interactions with stimulation. In the resting state, the receptor (R) - G α qG βγ heterotrimer – PLC β complex resides in caveolae (Cav) domains. Upon stimulation, the receptors move into early endosomes (EE) and strong interactions between G α q and G βγ are diminished. This loss in affinity between the G protein subunits allows activated G α q to strongly interact with caveolin-1 stabilizing both its localization and its activated state. Since G βγ does not interact with caveolin proteins, the loss of G α q and receptor interactions destabilizes its caveolae localization resulting in its release from caveolae.

Text mining of the figure suggests these Homo sapiens genes: PLCB2, CAV3, GAD1, CAV1, PLCB4, PLCB3, PLCB1, CAV2
